MNXR105397: Mitochondrial Carrier (MC)

Reaction: malonate [side 1] + phosphate [side 2] = malonate [side 2] + phosphate [side 1]
Mass and charge balanced. Transport between compartments.
Compounds:
- malonate (MNXM730881; chebi:15792), C3H2O4, charge -2, SMILES O=C([O-])CC(=O)[O-]
- phosphate (MNXM9; chebi:43474), HO4P, charge -2, SMILES [H]OP(=O)([O-])[O-]
EC numbers: 2.A.29.2.2

The same reaction in each source database:
- BiGG r0834 (Mitochondrial Carrier (MC)): Phosphate [cytosol] + Malonate; propanedioate [mitochondrion] = Phosphate [mitochondrion] + Malonate; propanedioate [cytosol]
- Rhea 71623: malonate(out) + phosphate(in) = malonate(in) + phosphate(out)
- ModelSEED rxn13118 (Transport of malonate, mitochondrial; Transport of malonate; U130): Phosphate [outside] + Malonate [inside] = Phosphate [inside] + Malonate [outside]
- VMH r0834: hydrogenphosphate [mitochondrion] + Malonate [cytosol] => hydrogenphosphate [cytosol] + Malonate [mitochondrion]
